sox18 (ZFIN:ZDB-GENE-080725-1)
GO-CAM causal activity model. Organism: Danio rerio.

Annotated activities:
- sox18 acts causally upstream of or within vasculogenesis [genetic interaction: PMID 18094332]
- sox18 acts causally upstream of or within blood vessel development [genetic interaction: PMID 25834021]
- sox18 acts causally upstream of or within lymphangiogenesis [mutant phenotype: PMID 23520166]
- sox18 acts causally upstream of or within artery development [genetic interaction: PMID 23818617]